Reaction: 2-oxoglutarate (MNXM1368744) + 3-deoxyleucocyanidin (MNXM1371616) + H(+) (MNXM1) + O2 (MNXM735438) = luteolinidin (MNXM1372571) + CO2 (MNXM13) + succinate (MNXM25) + 2 H2O (WATER)
Mass and charge balanced.
Compounds:
- 2-oxoglutarate (MNXM1368744; chebi:16810), C5H4O5, charge -2, SMILES O=C([O-])CCC(=O)C(=O)[O-]
- 3-deoxyleucocyanidin (MNXM1371616; chebi:27686), C15H14O6, charge 0, SMILES OC1=CC2=C(C(O)=C1)C(O)C[C@@H](C1=CC(O)=C(O)C=C1)O2
- H(+) (MNXM1; mnx:PROTON), H, charge 1, SMILES [H+]
- O2 (MNXM735438; chebi:15379), O2, charge 0, SMILES O=O
- luteolinidin (MNXM1372571; chebi:6584), C15H11O5, charge 1, SMILES OC1=CC2=[O+]C(C3=CC(O)=C(O)C=C3)=CC=C2C(O)=C1
- CO2 (MNXM13; chebi:16526), CO2, charge 0, SMILES O=C=O
- succinate (MNXM25; chebi:30031), C4H4O4, charge -2, SMILES O=C([O-])CCC(=O)[O-]
- H2O (WATER; mnx:WATER), H2O, charge 0, SMILES [H]O[H]

The same reaction in each source database:
- MetaCyc: luteoforol + dioxygen + 2-oxoglutarate + H+ => luteolinidin + succinate + CO2 + 2 H2O

Names: luteoforol oxygenase
EC numbers: 1.14.20
Source identifiers: MetaCyc RXN-14423
MetaNetX MNXR196775
